Left side:
- 1-(9Z-octadecenoyl)-sn-glycero-3-phosphate [1-oleoyl-sn-glycero-3-phosphate(2−)]: CHEBI:74544; formula C21H39O7P, charge -2; SMILES CCCCCCCC/C=C\CCCCCCCC(=O)OC[C@@H](O)COP(=O)([O-])[O-]
- dodecanoyl-CoA [lauroyl-CoA(4−)]: CHEBI:57375; formula C33H54N7O17P3S, charge -4; SMILES CCCCCCCCCCCC(=O)SCCNC(=O)CCNC(=O)[C@H](O)C(C)(C)COP(=O)([O-])OP(=O)([O-])OC[C@H]1O[C@@H](n2cnc3c(N)ncnc32)[C@H](O)[C@@H]1OP(=O)([O-])[O-]
Right side:
- 1-(9Z)-octadecenoyl-2-dodecanoyl-sn-glycero-3-phosphate [1-oleoyl-2-lauroyl-sn-glycero-3-phosphate(2−)]: CHEBI:75076; formula C33H61O8P, charge -2; SMILES CCCCCCCC/C=C\CCCCCCCC(=O)OC[C@H](COP(=O)([O-])[O-])OC(=O)CCCCCCCCCCC
- CoA [coenzyme A(4−)]: CHEBI:57287; formula C21H32N7O16P3S, charge -4; SMILES CC(C)(COP(=O)([O-])OP(=O)([O-])OC[C@H]1O[C@@H](n2cnc3c(N)ncnc32)[C@H](O)[C@@H]1OP(=O)([O-])[O-])[C@@H](O)C(=O)NCCC(=O)NCCS
Reaction SMILES (left to right): CCCCCCCC/C=C\CCCCCCCC(=O)OC[C@@H](O)COP(=O)([O-])[O-].CCCCCCCCCCCC(=O)SCCNC(=O)CCNC(=O)[C@H](O)C(C)(C)COP(=O)([O-])OP(=O)([O-])OC[C@H]1O[C@@H](N2C=NC3=C2N=CN=C3N)[C@H](O)[C@@H]1OP(=O)([O-])[O-]>>CCCCCCCC/C=C\CCCCCCCC(=O)OC[C@H](COP(=O)([O-])[O-])OC(=O)CCCCCCCCCCC.CC(C)(COP(=O)([O-])OP(=O)([O-])OC[C@H]1O[C@@H](N2C=NC3=C2N=CN=C3N)[C@H](O)[C@@H]1OP(=O)([O-])[O-])[C@@H](O)C(=O)NCCC(=O)NCCS
Status: approved, chemically balanced.

Enzymes curated in Swiss-Prot (4 proteins, 4 organisms):
- Homo sapiens (Human): AGPAT1, 1-acyl-sn-glycerol-3-phosphate acyltransferase alpha (Q99943; physiological direction left-to-right; experimental; PMID:9461603)
- Bos taurus (Bovine): AGPAT1, 1-acyl-sn-glycerol-3-phosphate acyltransferase alpha (Q95JH2; physiological direction left-to-right; by similarity)
- Mus musculus (Mouse): Agpat1, 1-acyl-sn-glycerol-3-phosphate acyltransferase alpha (O35083; physiological direction left-to-right; by similarity)
- Ovis aries (Sheep): AGPAT1, 1-acyl-sn-glycerol-3-phosphate acyltransferase alpha (Q95JH0; physiological direction left-to-right; by similarity)

Literature: PMID:9461603

These participants make up RHEA:37591: 1-(9Z-octadecenoyl)-sn-glycero-3-phosphate + dodecanoyl-CoA = 1-(9Z)-octadecenoyl-2-dodecanoyl-sn-glycero-3-phosphate + CoA
Specific form of: a 1-acyl-sn-glycero-3-phosphate + dodecanoyl-CoA = a 1-acyl-2-dodecanoyl-sn-glycero-3-phosphate + CoA (RHEA:44304)
